Ligand: Testosterone (made or released through HSD17B12)
Organism: Homo sapiens

Receptors in cell-cell communication lists:
AR (Androgen receptor): listed by CellChatDB v2, CellPhoneDB v5; Testosterone signalling; non-protein signaling; Signaling by Steroids; ligand-receptor